A drug

Properties
Source: Trogopterus xanthipes, Pteromys volans
Component: Resin, Urea, Urate

Efficacy
Blood circulation promotor

The drug described above: Trogopterus feces
KEGG drug D09134
Also called: Flying squirrel feces

Classification
Risk category of Japanese OTC drugs > Second-class OTC drugs > Crude drugs > Trogopterus feces
Risk category of Japanese OTC drugs > Third-class OTC drugs > Crude drugs > Trogopterus feces
Crude drugs > Animals > Mammals

Comment
Petaurista flying squirrel feces

Cross-references
PubChem: 96025814
